Non-canonical polycomb repressive complex 1.5, RING2-YAF2-CKIIA2 variant
Organism: Homo sapiens
Complex Portal accession: CPX-7590
Also called: ncPRC1.5 complex; Non-canonical PRC1 complex

Acts as a transcriptional activator. Lacks ubiquitin ligase activity due to the inhibitory phosphorylation of RNF2 at serine 168 by casein kinase 2. The neuronal transcription factor AUTS2, recruits the EP300 transcriptional co-activator to promote gene activation.

Properties: The RNF2 and PCGF component associate through extensive contacts between partially hydrophilic surfaces of their RING fingers, forming a heterodimeric RING ubiquitin ligase.

Gene Ontology: chromatin (GO:0000785); heterochromatin formation (GO:0031507); PRC1 complex (GO:0035102); positive regulation of DNA-templated transcription (GO:0045893)

Components:
the complex Casein kinase II complex, CSNK2A2 variant (CPX-2428)
PCGF5 (Polycomb group RING finger protein 5, UniProt Q86SE9)
YAF2 (YY1-associated factor 2, UniProt Q8IY57)
AUTS2 (Autism susceptibility gene 2 protein, UniProt Q8WXX7)
RNF2 (E3 ubiquitin-protein ligase RING2, UniProt Q99496)

All protein subunits: AUTS2, CSNK2A2, CSNK2B, PCGF5, RNF2, YAF2
EC: 2.7.11.1
Rhea reactions: RHEA:46608, RHEA:17989
Evidence: biological system reconstruction evidence based on inference from background scientific knowledge used in manual assertion (ECO:0005547)
References: PMID 22325352, PMID 25519132, PMID 33202645, PMID 35431798